One subsystem of OptFlux repository model iMA871, a genome-scale metabolic model of an organism that the file does not name: 7 reactions and 13 genes.

1. Nitrate reductase (niaD), EC 1.7.1.3
   Nitrate_NO3 + NADPH_C21H30N7O17P3 => H2O_H2O + Nitrite_HNO2 + NADP(+)_C21H28N7O17P3  (cytoplasm)
   Genes: g208048

2. Urea carboxylase, EC 6.3.4.6
   H2O_H2O + Urea_CH4N2O + ATP_C10H16N5O13P3 + CO2_CO2 <=> Orthophosphate_H3O4P + Urea-1-carboxylate_C2H4N2O3 + ADP_C10H15N5O10P2  (cytoplasm)
   Genes: g172796

3. Allophanate hydrolase, EC 3.5.1.54
   Urea-1-carboxylate_C2H4N2O3 => 2 NH3_H3N + 2 CO2_CO2  (cytoplasm)

4. Non enzymatic reaction
   Ammonium hydroxide <=> H2O_H2O + NH3_H3N  (cytoplasm)

5. Urease, EC 3.5.1.5
   H2O_H2O + Urea_CH4N2O => 2 NH3_H3N + CO2_CO2  (cytoplasm)
   Genes: g52004 or g200521

6. Nitrite reductase, EC 1.7.1.4
   Nitrite_HNO2 + 3 NADPH_C21H30N7O17P3 => H2O_H2O + 3 NADP(+)_C21H28N7O17P3 + Ammonium hydroxide  (cytoplasm)
   Genes: g198539

7. Nitrilase, EC 3.5.5.1
   3-Indoleacetonitrile => NH3_H3N + Indoleacetate_C10H9NO2  (cytoplasm)
   Genes: ((((((g41410 or g35944) or g170270) or g175987) or g52578) or g141873) or g40928) or g211815

Subsystem: Nitrogen metabolism